# Aldh, Aldehyde dehydrogenase (Drosophila melanogaster)

Lipid-related gene in the LIPID MAPS Proteome Database (LMP008809). Gene ID 34256. UniProt Q9VLC5.

Synonyms: 146084_at; ACDH; ALDH; ALDHA1; CG 3752; CG3752; Dmel\CG3752
Map Location: 30B1-30B1
Similarity: Belongs to the aldehyde dehydrogenase family.
GO function: acetaldehyde dehydrogenase (acetylating) activity (IEA); aldehyde dehydrogenase (NAD) activity (IDA)
GO process: response to ethanol (IMP)
GO component: cytoplasm (IDA); lipid particle (IDA); mitochondrion (IDA)
Domains: Aldehyde dehydrogenase N-terminal domain; Aldehyde dehydrogenase domain; Aldehyde dehydrogenase, C-terminal; Aldehyde dehydrogenase, cysteine active site; Aldehyde dehydrogenase, glutamic acid active site; Aldehyde/histidinol dehydrogenase